Curated chemical-gene interactions, Comparative Toxicogenomics Database
Organism: Mus musculus

Effects on cell and tissue processes:
- the compound results in increased cell death, in Blood Platelets (PMID 34519865)
- the compound results in increased phagocytosis, in RAW 264.7 Cells (PMID 34519865)
- the compound results in increased phagocytosis, in Hepatocytes, Cell Line (PMID 34519865)

Compound: TMVA protein, Trimeresurus mucrosquamatus (MeSH C468283)
